RHEA:54816: protein-glutamine gamma-glutamyltransferase

Enzyme classification: EC 2.3.2.13, protein-glutamine gamma-glutamyltransferase
Equation: L-glutaminyl-[protein] + L-lysyl-[protein] = [protein]-L-lysyl-N(6)-5-L-glutamyl-[protein] + NH4(+)
Left side:
- L-glutaminyl-[protein]: GENERIC:10207; reactive part L-glutamine residue (CHEBI:30011)
- L-lysyl-[protein]: GENERIC:9752; reactive part L-lysine residue (CHEBI:29969)
Right side:
- [protein]-L-lysyl-N(6)-5-L-glutamyl-[protein]: GENERIC:14005; reactive part N(6)-(5-glutamyl)-lysine residues (CHEBI:138370)
- NH4(+) [ammonium]: CHEBI:28938; formula H4N, charge 1; SMILES [NH4+]
Reaction SMILES (left to right): *N[C@@H](CCC(N)=O)C(*)=O.*N[C@@H](CCCC[NH3+])C(*)=O>>*N[C@@H](CCCCNC(=O)CC[C@H](N*)C(*)=O)C(*)=O.[H][N+]([H])([H])[H]
Status: approved, chemically balanced.
Gene Ontology function: GO:0003810 protein-glutamine gamma-glutamyltransferase activity
Cross-references: MetaCyc 2.3.2.13-RXN

Enzymes curated in Swiss-Prot (51 proteins, 33 organisms):
- Cavia cutleri (Guinea pig): TGM2, Protein-glutamine gamma-glutamyltransferase 2 (P08587; physiological direction left-to-right; experimental; PMID:16385579, PMID:29618516)
- Homo sapiens (Human): TGM5, Protein-glutamine gamma-glutamyltransferase 5 (O43548; by sequence model); TGM6, Protein-glutamine gamma-glutamyltransferase 6 (O95932; by sequence model); F13A1, Coagulation factor XIII A chain (P00488; experimental; PMID:27363989); TGM2, Protein-glutamine gamma-glutamyltransferase 2 (P21980; physiological direction left-to-right; experimental; PMID:23941696, PMID:24349085, PMID:31991788); TGM1, Protein-glutamine gamma-glutamyltransferase K (P22735; experimental; PMID:20663883, PMID:7629111, PMID:8824274); TGM4, Protein-glutamine gamma-glutamyltransferase 4 (P49221; by sequence model); TGM3, Protein-glutamine gamma-glutamyltransferase E (Q08188; experimental; PMID:11980702, PMID:12679341, PMID:27866708); TGM7, Protein-glutamine gamma-glutamyltransferase Z (Q96PF1; by sequence model)
- Mus musculus (Mouse): Tgm2, Protein-glutamine gamma-glutamyltransferase 2 (P21981; physiological direction left-to-right; by similarity); Tgm3, Protein-glutamine gamma-glutamyltransferase E (Q08189; by similarity); F13a1, Coagulation factor XIII A chain (Q8BH61; by similarity); Tgm4, Protein-glutamine gamma-glutamyltransferase 4 (Q8BZH1; experimental; PMID:19027372); Tgm5, Protein-glutamine gamma-glutamyltransferase 5 (Q9D7I9; by sequence model); Tgm1, Protein-glutamine gamma-glutamyltransferase K (Q9JLF6; by similarity)
- Pseudomonas aeruginosa (strain ATCC 15692 / DSM 22644 / CIP 104116 / JCM 14847 / LMG 12228 / 1C / PRS 101 / PAO1): tgpA, Protein-glutamine gamma-glutamyltransferase (Q9HZX3; experimental; PMID:23209712)
- Rattus norvegicus (Rat): Tgm3, Protein-glutamine gamma-glutamyltransferase E (D4A5U3; by similarity); F13a1, Coagulation factor XIII A chain (O08619; by similarity); Tgm1, Protein-glutamine gamma-glutamyltransferase K (P23606; by similarity); Tgm4, Protein-glutamine gamma-glutamyltransferase 4 (Q99041; experimental; PMID:1676601, PMID:6149619, PMID:8910321); Tgm2, Protein-glutamine gamma-glutamyltransferase 2 (Q9WVJ6; physiological direction left-to-right; experimental; PMID:16341586)
- Bacillus anthracis: tgl, Protein-glutamine gamma-glutamyltransferase (Q81MS1; by sequence model)
- Bacillus anthracis (strain A0248): tgl, Protein-glutamine gamma-glutamyltransferase (C3P6X0; by sequence model)
- Bacillus anthracis (strain CDC 684 / NRRL 3495): tgl, Protein-glutamine gamma-glutamyltransferase (C3LI29; by sequence model)
- Bacillus cereus (strain 03BB102): tgl, Protein-glutamine gamma-glutamyltransferase (C1EPX7; by sequence model)
- Bacillus cereus (strain AH187): tgl, Protein-glutamine gamma-glutamyltransferase (B7HME8; by sequence model)
- Bacillus cereus (strain AH820): tgl, Protein-glutamine gamma-glutamyltransferase (B7JKT7; by sequence model)
- Bacillus cereus (strain ATCC 14579 / DSM 31 / CCUG 7414 / JCM 2152 / NBRC 15305 / NCIMB 9373 / NCTC 2599 / NRRL B-3711): tgl, Protein-glutamine gamma-glutamyltransferase (Q819L3; by sequence model)
- Bacillus cereus (strain B4264): tgl, Protein-glutamine gamma-glutamyltransferase (B7H6V0; by sequence model)
- Bacillus cereus (strain G9842): tgl, Protein-glutamine gamma-glutamyltransferase (B7IVK0; by sequence model)
- Bacillus cereus (strain Q1): tgl, Protein-glutamine gamma-glutamyltransferase (B9IW43; by sequence model)
- Bacillus cereus (strain ZK / E33L): tgl, Protein-glutamine gamma-glutamyltransferase (Q635W3; by sequence model)
- Bacillus cytotoxicus (strain DSM 22905 / CIP 110041 / 391-98 / NVH 391-98): tgl, Protein-glutamine gamma-glutamyltransferase (A7GRZ1; by sequence model)
- Bacillus licheniformis (strain ATCC 14580 / DSM 13 / JCM 2505 / CCUG 7422 / NBRC 12200 / NCIMB 9375 / NCTC 10341 / NRRL NRS-1264 / Gibson 46): tgl, Protein-glutamine gamma-glutamyltransferase (Q65FN2; by sequence model)
- Bacillus mycoides (strain KBAB4) (Bacillus weihenstephanensis): tgl, Protein-glutamine gamma-glutamyltransferase (A9VUC4; by sequence model)
- Bacillus pumilus (strain SAFR-032): tgl, Protein-glutamine gamma-glutamyltransferase (A8FGT0; by sequence model)
- Bacillus subtilis (strain 168): tgl, Protein-glutamine gamma-glutamyltransferase (P40746)
- Bacillus thuringiensis (strain Al Hakam): tgl, Protein-glutamine gamma-glutamyltransferase (A0RHX9; by sequence model)
- Bacillus thuringiensis subsp. konkukian (strain 97-27): tgl, Protein-glutamine gamma-glutamyltransferase (Q6HEJ9; by sequence model)
- Bos taurus (Bovine): TGM3, Protein-glutamine gamma-glutamyltransferase E (A6QP57; by similarity); F13A1, Coagulation factor XIII A chain (P12260; by similarity); TGM2, Protein-glutamine gamma-glutamyltransferase 2 (P51176; physiological direction left-to-right; curator inference; PMID:9880554)
- Canis lupus familiaris (Dog) (Canis familiaris): TGM1, Protein-glutamine gamma-glutamyltransferase K (Q9GLK0; by similarity)
- Gallus gallus (Chicken): TGM2, Protein-glutamine gamma-glutamyltransferase 2 (Q01841; physiological direction left-to-right; by similarity)
- Halalkalibacterium halodurans (strain ATCC BAA-125 / DSM 18197 / FERM 7344 / JCM 9153 / C-125) (Bacillus halodurans): tgl, Protein-glutamine gamma-glutamyltransferase (Q9K5W7; by sequence model)
- Oryctolagus cuniculus (Rabbit): TGM1, Protein-glutamine gamma-glutamyltransferase K (P22758; by similarity)
- Pagrus major (Red seabream) (Chrysophrys major): tgm2, Protein-glutamine gamma-glutamyltransferase 2 (P52181; physiological direction left-to-right; by similarity)
- Schistocerca americana (American grasshopper): Annulin (P52183; by sequence model)
- Streptomyces cinnamoneus (Streptoverticillium cinnamoneum): Protein-glutamine gamma-glutamyltransferase (Q8GR90)
- Streptomyces mobaraensis (Streptoverticillium mobaraense): Protein-glutamine gamma-glutamyltransferase (P81453)
- Tachypleus tridentatus (Japanese horseshoe crab): Hemocyte protein-glutamine gamma-glutamyltransferase (Q05187; by sequence model)

Literature: PMID:12679341, PMID:11980702, PMID:1676601, PMID:27363989, PMID:4151471, PMID:73346, PMID:2877456, PMID:8910321, PMID:5928192, PMID:6149619, PMID:27866708
